MNXR200186: reaction in the MetaNetX namespace

Reaction: CO2 + acetate + a menaquinol = pyruvate + a menaquinone + H2O
Not balanced or not checked.
Compounds:
- CO2 (MNXM13; chebi:16526), CO2, charge 0, SMILES O=C=O
- acetate (MNXM26; chebi:30089), C2H3O2, charge -1, SMILES CC(=O)[O-]
- a menaquinol (MNXM736185; metacycM:Menaquinols), C16H17O2*, charge 0, SMILES [*]C/C(C)=C/CC1=C(C)C(O)=C2C=CC=CC2=C1O
- pyruvate (MNXM23; chebi:15361), C3H3O3, charge -1, SMILES CC(=O)C(=O)[O-]
- a menaquinone (MNXM732747; metacycM:Menaquinones), C16H15O2*, charge 0, SMILES [*]C/C(C)=C/CC1=C(C)C(=O)C2=CC=CC=C2C1=O
- H2O (WATER; mnx:WATER), H2O, charge 0, SMILES [H]O[H]
EC numbers: 1.2.5

The same reaction in each source database:
- MetaCyc RXN-23647: a menaquinol + CO2 + acetate <= a menaquinone + H2O + pyruvate
